Ortholog: nexilin
KEGG ortholog K23918
Symbol: NEXN

Diseases:
* Hypertrophic cardiomyopathy (H00292)
* Dilated cardiomyopathy (H00294)

Functional classification:
* KEGG Orthology (KO) > Brite Hierarchies > Protein families: signaling and cellular processes > Cytoskeleton proteins
* Cytoskeleton proteins > Eukaryotic cytoskeleton proteins > Actin filaments / Microfilaments > Actin-binding proteins > Others

Genes in model organisms:
* Homo sapiens (human): NEXN
* Mus musculus (house mouse): Nexn
* Rattus norvegicus (rat): Nexn
* Danio rerio (zebrafish): nexn

References:
* Hassel D et al. Nexilin mutations destabilize cardiac Z-disks and lead to dilated cardiomyopathy. Nat Med 15:1281-8 (2009) PMID:19881492
